praeruptorin C
Mus musculus, Comparative Toxicogenomics Database, MeSH C058808

Interactions in context:
- praeruptorin C inhibits the reaction [Amino Acids, Peptides, and Proteins results in increased expression of BAX protein] (PMID 23313464)
- praeruptorin C inhibits the reaction [Amino Acids, Peptides, and Proteins results in decreased expression of BCL2 protein] (PMID 23313464)
- praeruptorin C inhibits the reaction [Amino Acids, Peptides, and Proteins results in increased expression of GRIN2B protein] (PMID 23313464)
- praeruptorin C inhibits the reaction [Lipopolysaccharides results in increased expression of IL6 mRNA] (PMID 22083490)
- praeruptorin C inhibits the reaction [Lipopolysaccharides results in increased expression of IL6 protein] (PMID 22083490)
- praeruptorin C inhibits the reaction [Lipopolysaccharides results in increased expression of NOS2 mRNA] (PMID 22083490)
- praeruptorin C inhibits the reaction [Lipopolysaccharides results in increased expression of NOS2 protein] (PMID 22083490)
- praeruptorin C inhibits the reaction [Lipopolysaccharides results in increased phosphorylation of STAT3 protein] (PMID 22083490)
- praeruptorin C inhibits the reaction [Lipopolysaccharides results in increased expression of TNF mRNA] (PMID 22083490)
- praeruptorin C inhibits the reaction [Lipopolysaccharides results in increased expression of TNF protein] (PMID 22083490)
